Pathway figure: A schematic representation of the effects of exogenous modulators on the heme biosynthetic pathway
Paper: The Role of Heme and the Mitochondrion in the Chemical and Molecular Mechanisms of Mammalian Cell Death Induced by the Artemisinin Antimalarials. Amy E. Mercer, et al. J Biol Chem. 2011 Jan 14;286(2):987-996. PMC3020783, F5
